Rgs13 (MGI:MGI:2180585)
GO-CAM causal activity model. Organism: Mus musculus.

Annotated activities:
- Rgs13 acts causally upstream of or within negative regulation of G protein-coupled receptor signaling pathway [PMID 12193720]
- Rgs13 acts causally upstream of or within G protein-coupled receptor signaling pathway [PMID 12193720]
Other statements:
- Rgs13 (located in cytosol) [PMID 12193720]
- Rgs13 (located in nucleus) [PMID 12193720]
- Rgs13 (located in plasma membrane) [PMID 12193720]